Automatic matches of the figure's words to Homo sapiens gene names (unchecked): CD4, TAL1, TRADD, FADD, 100187907, S100A9, LCN2, S100A7, TH, ATRX, DDX11, ESCO1, ESCO2, SMC3, RAD21, MAU2, WAPL, CDK1, E2F4, SMAD3, SMAD2, SMAD4, NDC80, MDM2, SKP2, MYC, TRIP13, BUB3, APC, CDC20, PCNA, CDC25A, CDK6, CDK4, CDK2, CDK7, TICRR, MTBP, CDC6, CDC7, DBF4, CDH1

Caption: Details of positive signaling pathways and genes associated with liver aging. (A) Details of the IL-17 signaling pathway and positive genes associated with liver aging. (B) Details of the cell cycle pathway and positive genes associated with liver aging.
Paper: The biological mechanism and emerging therapeutic interventions of liver aging. Wenchao Wang, et al. Int J Biol Sci. 2024;20(1):280-295. PMC10750291, F6
Pathway figure: Biological mechanism and emerging therapeutic interventions of liver aging
